hexafluoroisopropanol
Rattus norvegicus, Comparative Toxicogenomics Database, MeSH C001337

Interactions in context:
- UGT2B15 protein results in increased metabolism of hexafluoroisopropanol (PMID 7574722)
